This figure illustrates the mechanism underlying the interaction between autophagy and iron depletion in the formation of urinary stones
The potential functions of ferroptosis on urinary stones: mechanisms and therapeutic implications. Yue Ran, et al. Front Physiol. 2025;16(NA). PMC12405176, F2

This figure illustrates the mechanism underlying the interaction between autophagy and iron depletion in the formation of urinary stones. RTECs release free Fe2+ through the BECN1-NCOA4-mediated ferritin autophagy pathway. This process generates ROS via the Fenton reaction, exacerbating lipid peroxidation and inducing cell ferroptosis. Wnt/β-catenin signaling influences autophagic lysosome formation by regulating Rab7 and UVRAG expression. Ambra1, a key autophagy regulator, promotes autophagosome formation via the BECN1-PIK3C3 complex. Damaged RTECs release exosomes carrying molecules such as Ambra1, which transmits pro-ferroptotic signals to neighboring cells. This network analysis elucidates the central role of autophagy-dependent ferroptosis in stone-associated kidney injury. Created with BioRender.com

Possible Homo sapiens genes, matched automatically to the figure's text: TF, TFRC, TERC, NCOA4, LRP6, UVRAG
